MIR890 (Homo sapiens): relations recorded in Comparative Toxicogenomics Database

MIR890 is affected by Lactic Acid [PMID 30851411]; Radon [PMID 23294299]; arsenite(3-) [PMID 22728250].